Kinetic measurements of one enzymatic reaction
Arabidopsis thaliana: indole-3-acetate beta-glucosyltransferase (EC 2.4.1.121), UGT84B1 (O22182). Source: Identification and biochemical characterization of an Arabidopsis indole-3-acetic acid glucosyltransferase (PMID 11042207).
  - forward direction; activated by Mg2+; recombinant; pH 7.6, 30 °C; concentration(Indolebutyric acid) 0 to 0.001 M, Vmax 0.000122 ± 2.8e-05 katal g^-1, concentration(Mg2+) 0.0025 M, Km(Indolebutyric acid) 0.00015 ± 3e-05 M, concentration(UDPglucose) 0.005 M

Reaction: UDPglucose + Indolebutyric acid <-> UDP + Indole butanoyl-beta-1-D-glucose (SABIO-RK)